# 3-ketoacyl-CoA thiolase_ (fadI, b2342, UniProt P76503); also called ACSs, Acetyl-CoA acyltransferase, Acyl-CoA ligase, Beta-ketothiolase, Fatty acid oxidation complex subunit beta

Organism: Escherichia coli K-12 MG1655
EC: 2.3.1.16
Location: Cytoplasm
General function: Involved in transferase activity
Specific function: Catalyzes the final step of fatty acid oxidation in which acetyl-CoA is released and the CoA ester of a fatty acid two carbons shorter is formed. Strongly involved in the anaerobic degradation of long and medium-chain fatty acids in the presence of nitrate and weakly involved in the aerobic degradation of long- chain fatty acids

## Pathways
Benzoate degradation via hydroxylation (ec00362); Biosynthesis of unsaturated fatty acids (ec01040); Ethylbenzene degradation (ec00642); Fatty acid elongation in mitochondria (ec00062); Fatty acid metabolism (ec00071); Geraniol degradation (ec00281); Metabolic pathways (eco01100); Microbial metabolism in diverse environments (ec01120); Valine, leucine and isoleucine degradation (ec00280); alpha-Linolenic acid metabolism (ec00592)

## Reactions
2 Acetyl-CoA <=> Acetoacetyl-CoA + Coenzyme A (R00238; PMID 21988831)
Acetyl-CoA + Butanoyl-CoA <=> Coenzyme A + 3-Oxohexanoyl-CoA
Acyl-CoA + Acetyl-CoA <=> Coenzyme A + 3-Oxoacyl-CoA
3-oxo-opc8-coa => OPC6-CoA
3-Oxo-OPC6-CoA => OPC4-CoA
a 3-oxoacyl-CoA  + Coenzyme A => Acetyl-CoA + a 2,3,4-saturated fatty acyl CoA
Acetoacetyl-CoA + Coenzyme A => Acetyl-CoA + Succinyl-CoA
3-Oxohexanoyl-CoA + Coenzyme A => Acetyl-CoA + Octanoyl-CoA
3-Oxooctanoyl-CoA + Coenzyme A => Acetyl-CoA + Decanoyl-CoA (n-C10:0CoA) + Decanoyl-CoA (N-C10:0CoA)
3-Oxooctadecanoyl-CoA + Coenzyme A => Acetyl-CoA + Stearoyl-CoA

## Metabolites
2-Methylacetoacetyl-CoA; 3-Methylcrotonyl-CoA; 3-Oxo-OPC4-CoA; 3-Oxo-OPC6-CoA; 3-Oxoadipyl-CoA; 3-Oxodecanoyl-CoA; 3-Oxododecanoyl-CoA; 3-Oxohexadecanoyl-CoA; 3-Oxohexanoyl-CoA; 3-Oxooctadecanoyl-CoA; 3-Oxooctanoyl-CoA; 3-Oxotetradecanoyl-CoA; 3alpha,7alpha-Dihydroxy-5beta-cholestanoyl-CoA; 5-Methyl-3-oxo-4-hexenoyl-CoA; 5-Methylhex-4-enoyl-CoA; 7-Methyl-3-oxo-6-octenoyl-CoA; Acetoacetyl-CoA; Acetyl-CoA; Benzoyl acetyl-CoA; Butyryl-CoA; Coenzyme A; Decanoyl-CoA (N-C10:0CoA); Hexanoyl-CoA; Lauroyl-CoA; Octanoyl-CoA; Palmityl-CoA; Propionyl-CoA; Stearoyl-CoA; Succinyl-CoA; Tetradecanoyl-CoA

## Gene Ontology
Component: cell part; cytoplasm; intracellular part
Function: acyltransferase activity; catalytic activity; transferase activity; transferase activity, transferring acyl groups; transferase activity, transferring acyl groups other than amino-acyl groups
Process: carboxylic acid metabolic process; cellular metabolic process; fatty acid metabolic process; lipid catabolic process; lipid metabolic process; metabolic process; monocarboxylic acid metabolic process; organic acid metabolic process; oxoacid metabolic process; primary metabolic process

## References
PMID 9278503, PMID 12535077, PMID 16738553, PMID 12270828, PMID 9205837